Signaling pathways involved in CSCs
Immunobiology and signaling pathways of cancer stem cells: implication for cancer therapy. Mohamed L. Salem, et al. Cytotechnology. 2015 Oct;67(5):749-759. PMC4545436, F1

Signaling pathways involved in CSCs. CSC function relies on various signaling pathways like Notch, Wnt and Hh signaling pathways. A Wnt pathway is initiated by binding of Wnt to its frizzled receptor. Mutations in APC gene is common in many CSCs leading to over activation of β-catenin promoting carcinogenesis. B Over activity of NICD, a component of the Notch pathway, leads to gene overexpression promoting carcinogenesis. C In the Hh pathway, mutation in PTCH1 gene leads to SMO over activity and promotes uncontrolled growth and carcinogenesis

Possible Homo sapiens genes, matched automatically to the figure's text: SAG, SHH, PTCH1, SMO, APC, GSK3B, CTNNB1, GLI1
